EMD 534085
Homo sapiens, Comparative Toxicogenomics Database, MeSH C561944

EMD 534085 results in increased expression of protein modified form:
- H2AX, TP53 (PMID 18451153)

EMD 534085 results in decreased expression of protein:
- XIAP (PMID 18451153)

Effects on cell and tissue processes:
- EMD 534085 results in increased apoptotic process, in HeLa Cells (PMID 18451153)
- EMD 534085 results in increased apoptotic process, in HCT116 Cells (PMID 18451153)
- EMD 534085 results in increased apoptotic process, in HT29 Cells (PMID 18451153)
- EMD 534085 results in increased apoptotic process, in Lung, Cell Line, Tumor (PMID 18451153)
- EMD 534085 results in increased apoptotic process, in Breast, Cell Line, Tumor (PMID 18451153)
- EMD 534085 results in increased apoptotic process, in Ovary, Cell Line, Tumor (PMID 18451153)
- EMD 534085 results in increased apoptotic process, in Prostate, Cell Line, Tumor (PMID 18451153)
- EMD 534085 results in increased apoptotic process, in Bone and Bones, Cell Line, Tumor (PMID 18451153)
- EMD 534085 results in increased apoptotic process, in Retina, Epithelial Cells, Cells, Cultured (PMID 18451153)
- EMD 534085 results in decreased cell cycle, in HeLa Cells (PMID 18451153)
- EMD 534085 results in decreased cell cycle, in HCT116 Cells (PMID 18451153)
- EMD 534085 results in decreased cell cycle, in HT29 Cells (PMID 18451153)
- EMD 534085 results in decreased cell cycle, in Lung, Cell Line, Tumor (PMID 18451153)
- EMD 534085 results in decreased cell cycle, in Breast, Cell Line, Tumor (PMID 18451153)
- EMD 534085 results in decreased cell cycle, in Ovary, Cell Line, Tumor (PMID 18451153)
- EMD 534085 results in decreased cell cycle, in Prostate, Cell Line, Tumor (PMID 18451153)
- EMD 534085 results in decreased cell cycle, in Bone and Bones, Cell Line, Tumor (PMID 18451153)
- EMD 534085 results in decreased cell cycle, in Retina, Epithelial Cells, Cells, Cultured (PMID 18451153)
